A biochemical reaction

Equation
3-Oxo-Delta1-steroid + Acceptor + H2O <=> Steroid 1,3-dione + Reduced acceptor

Compounds
  H2O (C00001, H2O)
  Acceptor (C00028)
  Reduced acceptor (C00030)
  3-Oxo-Delta1-steroid (C02941, C19H28O)
  Steroid 1,3-dione (C22326, C19H28O2)

This reaction is 3-oxo-Delta1-steroid:acceptor 1-oxidoreductase.
KEGG reaction R12678

Enzymes
  3-oxo-Delta1-steroid hydratase/dehydrogenase (EC 1.17.99.11)

Comment
  two-step reaction (see R12679+R12680)
